# S-adenosyl-L-methionine:(R)-norreticuline N- methyltransferase
KEGG reaction R05216

Equation:
S-Adenosyl-L-methionine + (R)-Norreticuline <=> S-Adenosyl-L-homocysteine + (R)-Reticuline

Compounds:
  S-Adenosyl-L-methionine (C00019, C15H22N6O5S)
  S-Adenosyl-L-homocysteine (C00021, C14H20N6O5S)
  (R)-Reticuline (C05178, C19H23NO4)
  (R)-Norreticuline (C06516, C18H21NO4)

Substrate-product pairs:
  S-Adenosyl-L-methionine / S-Adenosyl-L-homocysteine (RC00003)
  (R)-Reticuline / (R)-Norreticuline (RC01198)

Pathways:
  Isoquinoline alkaloid biosynthesis (map00950)

Enzymes:
  (RS)-1-benzyl-1,2,3,4-tetrahydroisoquinoline N-methyltransferase (EC 2.1.1.115)

Orthologs:
  (RS)-1-benzyl-1,2,3,4-tetrahydroisoquinoline N-methyltransferase (CNMT, K13384)
